Organism: Homo sapiens

Regulation collected from pathway and interaction resources:
ABL1 (Tyrosine-protein kinase ABL1) acts on [this gene product] [HPRD, PhosphoSite, SPIKE, dbPTM, iPTMnet, phosphoELM; PMID 15893754, 20841568, 17693683, 18083107]
BTK (Tyrosine-protein kinase BTK) activates [this gene product] [HPRD, PhosphoPoint, SPIKE, Wang; PMID 11163197]
SYK (Tyrosine-protein kinase SYK) activates [this gene product] [HPRD, KEGG, KEGG-MEDICUS, Li2012, PhosphoPoint, SPIKE, Wang; PMID 11163197]
Signalling regulators without a cited paper, each activates [this gene product]: ABI1, BLNK, PLCG2, VAV2 [Wang]; LYN [KEGG-MEDICUS, Wang]
AR (Androgen receptor) regulates transcription of [this gene product] [HTRIdb; PMID 20610535]
FOXP3 (Forkhead box protein P3) regulates transcription of [this gene product] [HTRIdb; PMID 20554955]
ZNF804A (Zinc finger protein 804A) induces transcription of [this gene product] [SIGNOR; PMID 23434502]
Phosphorylation at Tyr513 by ABL1 [PhosphoSite, dbPTM; PMID 15893754]
Phosphorylation at Tyr553 by ABL1 [PhosphoSite, dbPTM; PMID 15893754]
Phosphorylation at Tyr570 by ABL1 [HPRD, PhosphoSite, dbPTM, phosphoELM; PMID 15893754]
Phosphorylation at Tyr594 by ABL1 [PhosphoSite, dbPTM; PMID 15893754]
Phosphorylation at Tyr694 by ABL1 [HPRD, PhosphoSite, dbPTM; PMID 15893754, 17693683, 18083107]
Binding partners, no direction known: GRB2 [HINT, IntAct, Lit-BM-17; PMID 21706016, 33961781, 21988832]; NCK1 [HINT, HuRI; PMID 33961781]; NCK2 [HINT, HuRI; PMID 33961781]; [this gene product] [HINT, NetPath; PMID 27909057, 32198144, 11163197]; PIK3R2 [NetPath, Wang; PMID 11163197]

Intercellular roles and location: intracellular, plasma membrane
NetPath pathways: B cell receptor (BCR); T Cell Receptor (TCR)

Target: PIK3AP1
Identifier: Q6ZUJ8
Protein name: Phosphoinositide 3-kinase adapter protein 1